# Salsalate (USP/INN)
KEGG drug D00428
Also called: Sasapyrine (JAN); Disalcid (TN)

Properties
* Formula: C14H10O5
* Exact mass: 258.0528
* Mol weight: 258.23

Efficacy
* Analgesic, Anti-inflammatory, COX inhibitor

Diseases
* Rheumatoid arthritis

Targets
* PTGS1 (COX1)
* PTGS2 (COX2)

Pathways of the targets
* Arachidonic acid metabolism (hsa00590)

Class
* Anti-inflammatory
* DG01504  Nonsteroidal anti-inflammatory drug (NSAID)
* DG01909  Anti-inflammatory drug, salicylic acid derivatives

Classification
* Anatomical Therapeutic Chemical (ATC) classification > N NERVOUS SYSTEM > N02 ANALGESICS > N02B OTHER ANALGESICS AND ANTIPYRETICS > N02BA Salicylic acid and derivatives > N02BA06 Salsalate
* Risk category of Japanese OTC drugs > Designated second-class OTC drugs > Inorganic and organic chemicals > Sasapyrine
* Risk category of Japanese OTC drugs > Second-class OTC drugs > Inorganic and organic chemicals > Sasapyrine
* Drug groups > Anti-inflammatory > DG01504  Nonsteroidal anti-inflammatory drug (NSAID) > DG01909  Anti-inflammatory drug, salicylic acid derivatives
* Target-based classification of drugs > Enzymes > Oxidoreductases (EC1) > Prostaglandin synthase > PTGS1 (COX1)
* Target-based classification of drugs > Enzymes > Oxidoreductases (EC1) > Prostaglandin synthase > PTGS2 (COX2)

Comment
* Salicylic acid derivative
* ATC code: N02BA06

Cross-references
* CAS: 552-94-3
* PubChem: 7847494
* LigandBox: D00428
* NIKKAJI: J2.069I
